Curated chemical-gene interactions, Comparative Toxicogenomics Database
Organism: Homo sapiens

Interactions in context:
- the compound binds to and results in decreased activity of ACHE protein (PMID 33916300)
- UGT1A4 protein SNP results in decreased glucuronidation of the compound (PMID 15708967)

Effects on cell and tissue processes:
- [epigallocatechin gallate affects regulation of cellular metabolic process] which results in decreased abundance of the compound, in HT29 Cells (PMID 32512070)

Compound: sarsasapogenin (MeSH C046297)
